Organism: Bos taurus
Type: enzyme
EC: 4.6.1.2
General function: Signal transduction mechanisms
Specific function: Probably plays a specific functional role in the rods and/or cones of photoreceptors. It may be the enzyme involved in the resynthesis of cGMP required for recovery of the dark state after phototransduction (By similarity).

## Associated metabolites
Pyrophosphate; Cyclic GMP

Protein: Retinal guanylyl cyclase 2 (gene GUCY2F, UniProt O02740, BMDBP01109)